Category: MIGRAINE WITH OR WITHOUT AURA, SUSCEPTIBILITY TO, 1
Organism: Homo sapiens
Source: DisGeNet, disease

Members (3):
- EDNRA, ESR1, TNF